Harmaline
Rattus norvegicus, Comparative Toxicogenomics Database, MeSH D006246

Harmaline results in decreased activity of protein:
- Maoa (PMID 15178694)
